Glutaredoxin-4 (grxD, b1654, UniProt P0AC69); also called Grx4, Monothiol glutaredoxin

Organism: Escherichia coli K-12 MG1655
Location: Cytoplasm
General function: Involved in electron carrier activity
Specific function: Monothiol glutaredoxin involved in the biogenesis of iron-sulfur clusters (Probable)

Reactions:
glutaredoxin + Uridine 5'-diphosphate => dUDP + glutaredoxin + Water
Guanosine diphosphate + glutaredoxin => dGDP + glutaredoxin + Water
CDP + glutaredoxin => dCDP + glutaredoxin + Water
ADP + glutaredoxin => dADP + glutaredoxin + Water
glutaredoxin + 2 Glutathione => glutaredoxin + Glutathione disulfide

Metabolites:
Adenosine 3',5'-diphosphate; ADP; CDP; dADP; dCDP; dGDP; dUDP; Glutathione; Glutathione disulfide; Guanosine diphosphate; Hydrogen ion; Phosphoadenosine phosphosulfate; Sulfite; Uridine 5'-diphosphate; Water

Gene Ontology:
Function: catalytic activity; disulfide oxidoreductase activity; electron carrier activity; oxidoreductase activity; oxidoreductase activity, acting on a sulfur group of donors; protein disulfide oxidoreductase activity
Process: cell redox homeostasis; cellular homeostasis; cellular process

References:
PMID 9097039, PMID 9278503, PMID 15833738, PMID 15840565, PMID 16738553, PMID 19505088, PMID 7559321